Text mining of the figure suggests these Homo sapiens genes: SP1, STK40, S100A9, S100A8

Caption: Molecular pathway underlying interaction of Zn deficiency and miR-31 overexpression in promoting esophageal preneoplasia. Zn deficiency induces miR-31 overexpression, leading to downregulation of its direct target Stk40. Stk40 downregulation activates NF-κB and Rage through S100a8/a9 dimer protein complex, thereby promoting inflammation and cellular proliferation to produce the preneoplastic esophageal phenotype.
Paper: Repression of Esophageal Neoplasia and Inflammatory Signaling by Anti-miR-31 Delivery In Vivo. Cristian Taccioli, et al. J Natl Cancer Inst. 2015 Nov;107(11):djv220. PMC4675101, F8
Pathway figure: Molecular pathway underlying interaction of Zn deficiency and miR-31 overexpression in promoting esophageal preneoplasia
